Relations of Homo sapiens BAG1 in Comparative Toxicogenomics Database, through Pathway Commons
Pathway Commons computed the links between genes from records about chemicals. Many just mean that two genes share a chemical or a treatment in the cited papers.

BAG1 changes the state of NFKBIA [PMID 20858459].
BAG1 controls expression of CXCL8 [PMID 20858459]; DUSP1 [PMID 20858459]; FKBP5 [PMID 20858459]; MMP1 [PMID 20858459]; MMP3 [PMID 20858459]; MT2A [PMID 20858459]; PTGS2 [PMID 20858459].
BAG1 has its expression controlled by XPA [PMID 18585952].
BAG1 has its state changed by OGA.
BAG1 is affected by (+)-catechin [PMID 24763279]; (-)-epigallocatechin 3-gallate [PMID 22079256]; 14-Deoxy-11,12-didehydroandrographolide [PMID 22101062]; 4-hydroxyphenyl retinamide [PMID 17110918]; Arsenic Trioxide [PMID 17530438]; Copper [PMID 20971185]; Lactic Acid [PMID 30851411]; N(alpha)-methyl-L-tryptophan [PMID 31054353]; N-methyl-N'-nitro-N-nitrosoguanidine [PMID 12634122]; Selenium [PMID 19244175]; Zinc deficiency [PMID 15226459]; acrolein [PMID 32699268]; alpha-pinene [PMID 32699268]; alvocidib [PMID 10887097, 15972445]; amiodarone [PMID 19774075]; arsenite(3-) [PMID 18585952]; benzo[a]pyrene diol epoxide I [PMID 20382639]; cadmium atom [PMID 24376830]; cadmium dichloride [PMID 12160620, 12634122, 15501611]; calcitriol [PMID 12479363]; cisplatin [PMID 19561079]; cobalt dichloride [PMID 17553155, 19320972, 19376846, 25281833]; copper(II) sulfate [PMID 19549813]; cyclophosphamide [PMID 16322899]; dichromium trioxide [PMID 12634122].
BAG1 is affected by doxorubicin [PMID 16322899]; enzyme inhibitor [PMID 23301498]; formaldehyde [PMID 23649840, 27664576]; hydralazine [PMID 17183730]; hydroquinone [PMID 31256213]; lead diacetate [PMID 12634122]; metformin [PMID 29309887]; methyl methanesulfonate [PMID 23649840, 26011545]; ozone [PMID 32699268, 35430440]; paclitaxel [PMID 29309887]; paraquat [PMID 18836921]; potassium chromate [PMID 22079256]; progesterone [PMID 18037150]; pyrethrins [PMID 35321623]; sarin [PMID 19522546]; silicon dioxide [PMID 25351596]; sodium arsenite [PMID 10910055, 12634122, 12760830, 14691202, 20886546, 29361514 and 2 more]; sulforaphane [PMID 31838189]; valproic acid [PMID 17183730, 25979313]; volatile organic compound [PMID 32699268]; zinc sulfate [PMID 15226459]; zoledronic acid [PMID 19036117].